A compound

[Properties]
- Formula: C12H13NO3
- Exact mass: 219.0895
- Mol weight: 219.24

[Reactions]
- this compound + NAD+ <=> (R)-3-(Indol-3-yl)-2-oxobutyrate + NADH + H+ (R11336, EC 1.1.1.397)

Name of this compound: (2S,3R)-2-Hydroxy-3-(indol-3-yl)butanoate
KEGG compound C21288
Also called: Indolmycenate

[Cross-references]
- PubChem: 318172268
